Regulator: α-Catenin
Type: protein family
Organism: Homo sapiens
Identifier: SIGNOR-PF72
Members: CTNNA2, CTNNA1, CTNNA3

Targets:
α-Catenin (protein family) up-regulates F-actin_assembly (phenotype). PMID 21255999
α-Catenin (protein family) down-regulates the activity of YAP1 by binding. PMID 23431053
α-Catenin (protein family) up-regulates the quantity of CDH1 by relocalization. PMID 21598020
α-Catenin (protein family) up-regulates the quantity of CTNNB1 by relocalization. PMID 21598020
α-Catenin (protein family) up-regulates the quantity of JUP by relocalization. PMID 21598020